EC 2.3.1.262: anthraniloyl-CoA anthraniloyltransferase (BRENDA)
Synonyms: 2-heptyl-4(1H)-quinolone synthase, PqsD
BRENDA pathways: tryptophan metabolism

Protein:
- Pseudomonas aeruginosa [Storz 2012, Hinsberger 2014]
- pqsD (P20582); Pseudomonas aeruginosa, Pseudomonas aeruginosa 1C, Pseudomonas aeruginosa ATCC 15692, Pseudomonas aeruginosa CIP 104116, Pseudomonas aeruginosa DSM 22644, Pseudomonas aeruginosa JCM 14847, Pseudomonas aeruginosa LMG 12228, Pseudomonas aeruginosa PRS 101 [Hutter 2014, Zhou 2017, Prothiwa 2018]
- pqsD (P20582) (cf. 2.3.1.230); Pseudomonas aeruginosa [Dulcey 2013]
- pqsD (P20582) (cf. EC 2.3.1.230); Pseudomonas aeruginosa [Bera 2009, Drees 2015]

Substrates and products:
- initial catalytic step of PqsD is the transfer of the anthraniloyl moiety to residue Cys112 under hydrolysis of the anthraniloyl-CoA thioester. The second step in the reaction that leads to Cys112-anthraniloyl and CoA is a concerted reaction mechanism. The deprotonated sulfur atom of Cys112 performs a nucleophilic attack at the carbonyl carbon of anthraniloyl-CoA while the proton at Nepsilon of His257 is simultaneously shifted to the sulfur atom of CoA. During the reaction, His257 switches its protonation pattern. Only Nepsilon is protonated in the reactant state, whereas the uptake of a proton at Ndelta to deprotonation of Cys112 leads to a doubly protonated (positively charged) intermediate. From there, the proton at Nepsilon is subsequently transferred to the sulfur of CoA, leading to a net neutral product; Pseudomonas aeruginosa [Hutter 2014]
- anthraniloyl-CoA + L-cysteinyl-[PqsD protein] -> S-anthraniloyl-L-cysteinyl-[PqsD protein] + CoA; Pseudomonas aeruginosa [Hutter 2014]
- anthraniloyl-CoA + malonyl-CoA -> 2,4-dihydroxyquinoline + 2 CoA + CO2 + ? (product: in vitro overall reaction); Pseudomonas aeruginosa [Bera 2009]
- anthraniloyl-CoA + malonyl-CoA -> 2-aminobenzoylacetyl-CoA + CoA + CO2; Pseudomonas aeruginosa, Pseudomonas aeruginosa ATCC 15692, Pseudomonas aeruginosa 1C, Pseudomonas aeruginosa PRS 101, Pseudomonas aeruginosa DSM 22644, Pseudomonas aeruginosa CIP 104116, Pseudomonas aeruginosa LMG 12228, Pseudomonas aeruginosa JCM 14847 [Prothiwa 2018]
- anthraniloyl-CoA + malonyl-CoA -> 2-aminobenzoylacetyl-CoA + CoA + CO2 (product: overall reaction); Pseudomonas aeruginosa [Dulcey 2013]
- S-anthraniloyl-L-cysteinyl-[PqsD protein] + malonyl-CoA -> 2-aminobenzoylacetyl-CoA + CO2 + L-cysteinyl-[PqsD protein]; Pseudomonas aeruginosa [Hutter 2014]

Inhibitors (-):
- inhibitor development targeting enzyme PqsD, development of a competitive in situ labeling strategy using an electrophilic activity-based probe and target protein expressing Escherichia coli cells; Pseudomonas aeruginosa [Prothiwa 2018]
- (2-nitrophenyl)(phenyl)methanol; Pseudomonas aeruginosa [Zhou 2017]
- (2-nitrophenyl)(phenyl)methanol (at a concentration of 250 microM, both the 2-heptyl-4-hydroxyquinoline and Pseudomonas quinolone signal levels are strongly reduced by 77 and 42%, respectively, in Pseudomonas aeruginosa PA14 cultures. The 2,4-dihydroxyquinoline level increases in the presence of the compound. Addition of the compound to a 24 h old biofilm reduces the biovolume of the biofilm by 38% within a 24 h incubation period); Pseudomonas aeruginosa [Storz 2012]
- (2E)-3-(thiophen-3-yl)prop-2-enoic acid; Pseudomonas aeruginosa [Zhou 2017]
- (2R)-2,4-dihydroxy-N-(3-[[4-hydroxy-4-(2-nitrophenyl)butyl]amino]-3-oxopropyl)-3,3-dimethylbutanamide; Pseudomonas aeruginosa [Zhou 2017]
- (E)-1-(2-chloro-8-methylquinolin-3-yl)-N-[3-fluoro-4-(morpholin-4-yl)phenyl]methanimine; Pseudomonas aeruginosa [Zhou 2017]
- (E)-1-(2-chloroquinolin-3-yl)-N-[3-fluoro-4-(morpholin-4-yl)phenyl]methanimine; Pseudomonas aeruginosa [Zhou 2017]
- 1-(1-aminonaphthalen-2-yl)-2-chloroethan-1-one (strong inhibition); Pseudomonas aeruginosa [Prothiwa 2018]
- 1-(2-aminophenyl)-2-chloroethan-1-one (strong inhibition); Pseudomonas aeruginosa [Prothiwa 2018]
- 1-(2-nitrophenyl)propan-1-ol; Pseudomonas aeruginosa [Zhou 2017]
- 1-(7-amino-2,3-dihydro-1,4-benzodioxin-6-yl)-2-chloroethan-1-one (strong inhibition); Pseudomonas aeruginosa [Prothiwa 2018]
- 1-methyl-2-methylideneimidazolidine; Pseudomonas aeruginosa [Zhou 2017]
- 2-(3,4-dichlorobenzene-1-sulfonyl)-4-(1H-tetrazol-1-yl)pyrimidine; Pseudomonas aeruginosa [Zhou 2017]
- 2-(benzenesulfonyl)-4-(1H-tetrazol-1-yl)pyrimidine; Pseudomonas aeruginosa [Zhou 2017]
- 2-(hexane-1-sulfonyl)-4-(1H-1,2,3-triazol-1-yl)pyrimidine; Pseudomonas aeruginosa [Zhou 2017]
- 2-(methanesulfonyl)-4-(1H-1,2,3-triazol-1-yl)pyrimidine; Pseudomonas aeruginosa [Zhou 2017]
- 2-(methanesulfonyl)-4-(1H-tetrazol-1-yl)pyrimidine; Pseudomonas aeruginosa [Zhou 2017]
- 2-(methanesulfonyl)-4-(4-phenyl-1H-1,2,3-triazol-1-yl)pyrimidine; Pseudomonas aeruginosa [Zhou 2017]
- 2-(methanesulfonyl)-4-phenoxy-6-(1H-1,2,3-triazol-1-yl)pyrimidine; Pseudomonas aeruginosa [Zhou 2017]
- 2-[([1,1'-biphenyl]-4-carbonyl)amino]-3-chlorobenzoic acid; Pseudomonas aeruginosa [Zhou 2017]
- 2-[([1,1'-biphenyl]-4-carbonyl)amino]benzoic acid; Pseudomonas aeruginosa [Zhou 2017]
- 2-[(biphenyl-4-ylcarbonyl)amino]-3-chlorobenzoic acid (strong inhibition, without inhibiting RNA polymerase); Pseudomonas aeruginosa [Hinsberger 2014]
- 2-[3-(diethylsulfamoyl)benzamido]-6-hydroxybenzoic acid; Pseudomonas aeruginosa [Zhou 2017]
- 2-[3-hydroxy-3-(2-nitrophenyl)propyl]-1H-isoindole-1,3(2H)-dione; Pseudomonas aeruginosa [Zhou 2017]
- 2-bromo-1-(pyridin-2-yl)ethan-1-one (slight inhibition); Pseudomonas aeruginosa [Prothiwa 2018]
- 2-chloro-1-(1H-indol-7-yl)ethan-1-one (strong inhibition); Pseudomonas aeruginosa [Prothiwa 2018]
- 2-chloro-1-(2,4-difluorophenyl)ethan-1-one (strong inhibition); Pseudomonas aeruginosa [Prothiwa 2018]
- 2-chloro-1-phenylethan-1-one (strong inhibition); Pseudomonas aeruginosa [Prothiwa 2018]
- 2-chloro-N-(3-chloro-2-methylphenyl)acetamide (strong inhibition); Pseudomonas aeruginosa [Prothiwa 2018]
- 2-chloro-N-(4-methylphenyl)acetamide; Pseudomonas aeruginosa [Prothiwa 2018]
- 3,5-dichloro-N-(1-chloro-3-methyl-2-oxopentan-3-yl)-4-methylbenzamide; Pseudomonas aeruginosa [Prothiwa 2018]
- 3-(3,4-dihydroxyphenyl)propanoic acid; Pseudomonas aeruginosa [Zhou 2017]
- 3-(3-carboxypropanamido)-5-(4-methoxyphenyl)thiophene-2-carboxylic acid; Pseudomonas aeruginosa [Zhou 2017]
- 3-([[(1S)-1-carboxy-2-phenylethyl]carbamoyl]amino)-7-methoxy-4,5-dihydronaphtho[1,2-b]thiophene-2-carboxylic acid; Pseudomonas aeruginosa [Zhou 2017]
- 3-([[(1S)-1-carboxy-3-phenylpropyl]carbamoyl]amino)-5-(4-methoxyphenyl)thiophene-2-carboxylic acid; Pseudomonas aeruginosa [Zhou 2017]
- 3-([[(S)-carboxy(phenyl)methyl]carbamoyl]amino)-5-(4-methoxyphenyl)thiophene-2-carboxylic acid; Pseudomonas aeruginosa [Zhou 2017]
- 3-[[benzyl(ethyl)carbamoyl]amino]-5-(4-methoxyphenyl)thiophene-2-carboxylic acid; Pseudomonas aeruginosa [Zhou 2017]
- 3-chlorobicyclo[2.2.1]heptan-2-one (slight inhibition); Pseudomonas aeruginosa [Prothiwa 2018]
- 4-[3-(diethylsulfamoyl)benzamido][1,1'-biphenyl]-3-carboxylic acid; Pseudomonas aeruginosa [Zhou 2017]
- [4-(2-chloropropanoyl)phenyl]acetic acid (slight inhibition); Pseudomonas aeruginosa [Prothiwa 2018]
- benzyl 3-(3,4-dihydroxyphenyl)propanoate; Pseudomonas aeruginosa [Zhou 2017]
- methyl (2E)-3-(3,4-dihydroxyphenyl)prop-2-enoate; Pseudomonas aeruginosa [Zhou 2017]
- methyl 4-(3,4-dihydroxyphenyl)butanoate; Pseudomonas aeruginosa [Zhou 2017]
- N-([(5R)-3-[3-fluoro-4-(morpholin-4-yl)phenyl]-2-oxo-1,3-oxazolidin-5-yl]methyl)acetamide; Pseudomonas aeruginosa [Zhou 2017]
- N-([2-carboxy-5-[4'-(hydroxymethyl)[1,1'-biphenyl]-4-yl]thiophen-3-yl]carbamoyl)-L-phenylalanine; Pseudomonas aeruginosa [Zhou 2017]
- N-([2-carboxy-5-[4-(2-chloroacetamido)phenyl]thiophen-3-yl]carbamoyl)-L-phenylalanine; Pseudomonas aeruginosa [Zhou 2017]
- N-(butoxymethyl)-2-chloro-N-(2,6-diethylphenyl)acetamide; Pseudomonas aeruginosa [Prothiwa 2018]
- N-[(2-carboxy-5-[4'-[hydroxy(2-nitrophenyl)methyl][1,1'-biphenyl]-4-yl]thiophen-3-yl)carbamoyl]-L-phenylalanine; Pseudomonas aeruginosa [Zhou 2017]
- N-[(2-carboxy-5-phenylthiophen-3-yl)carbamoyl]-L-phenylalanine; Pseudomonas aeruginosa [Zhou 2017]
- N-[4-hydroxy-4-(2-nitrophenyl)butyl]acetamide; Pseudomonas aeruginosa [Storz 2012]
- N-[[2-carboxy-5-(4-hydroxyphenyl)thiophen-3-yl]carbamoyl]-L-phenylalanine; Pseudomonas aeruginosa [Zhou 2017]
- N-[[2-carboxy-5-(4-methoxy-2-methylphenyl)thiophen-3-yl]carbamoyl]-L-phenylalanine; Pseudomonas aeruginosa [Zhou 2017]
- N-[[2-carboxy-5-(4-methoxyphenyl)thiophen-3-yl]carbamoyl]-4-chloro-L-phenylalanine; Pseudomonas aeruginosa [Zhou 2017]
- N-[[2-carboxy-5-(4-methoxyphenyl)thiophen-3-yl]carbamoyl]-L-phenylalanine; Pseudomonas aeruginosa [Zhou 2017]
- N-[[2-carboxy-5-(4-methoxyphenyl)thiophen-3-yl]carbamoyl]-L-tyrosine; Pseudomonas aeruginosa [Zhou 2017]
- N-[[3-(furan-2-yl)-1H-pyrazol-5-yl]methyl]-2-(4-methylpiperazin-1-yl)pyrimidin-4-amine; Pseudomonas aeruginosa [Zhou 2017]
- propan-2-yl 3-(3,4-dihydroxyphenyl)propanoate; Pseudomonas aeruginosa [Zhou 2017]
- tert-butyl chloroacetate; Pseudomonas aeruginosa [Prothiwa 2018]

IC50:
- 0.0003 mM for 2-[3-hydroxy-3-(2-nitrophenyl)propyl]-1H-isoindole-1,3(2H)-dione (pH and temperature not specified in the publication); Pseudomonas aeruginosa [Zhou 2017]
- 0.0003 mM for 4-[3-(diethylsulfamoyl)benzamido][1,1'-biphenyl]-3-carboxylic acid (pH and temperature not specified in the publication); Pseudomonas aeruginosa [Zhou 2017]
- 0.00036 mM for N-([2-carboxy-5-[4'-(hydroxymethyl)[1,1'-biphenyl]-4-yl]thiophen-3-yl]carbamoyl)-L-phenylalanine (pH and temperature not specified in the publication); Pseudomonas aeruginosa [Zhou 2017]
- 0.0004 mM for 2-(3,4-dichlorobenzene-1-sulfonyl)-4-(1H-tetrazol-1-yl)pyrimidine (pH and temperature not specified in the publication); Pseudomonas aeruginosa [Zhou 2017]
- 0.0005 mM for N-[[2-carboxy-5-(4-methoxyphenyl)thiophen-3-yl]carbamoyl]-L-phenylalanine (pH and temperature not specified in the publication); Pseudomonas aeruginosa [Zhou 2017]
- 0.0011 mM for 1-(2-nitrophenyl)propan-1-ol (pH and temperature not specified in the publication); Pseudomonas aeruginosa [Zhou 2017]
- 0.0012 mM for 1-(1-aminonaphthalen-2-yl)-2-chloroethan-1-one (pH not specified in the publication, 37°C); Pseudomonas aeruginosa [Prothiwa 2018]
- 0.0012 mM for 2-[3-(diethylsulfamoyl)benzamido]-6-hydroxybenzoic acid (pH and temperature not specified in the publication); Pseudomonas aeruginosa [Zhou 2017]
- 0.0013 mM for 2-[([1,1'-biphenyl]-4-carbonyl)amino]benzoic acid (pH and temperature not specified in the publication); Pseudomonas aeruginosa [Zhou 2017]
- 0.0013 mM for 2-chloro-1-(2,4-difluorophenyl)ethan-1-one (pH not specified in the publication, 37°C); Pseudomonas aeruginosa [Prothiwa 2018]
- 0.0014 mM for N-[(2-carboxy-5-[4'-[hydroxy(2-nitrophenyl)methyl][1,1'-biphenyl]-4-yl]thiophen-3-yl)carbamoyl]-L-phenylalanine (pH and temperature not specified in the publication); Pseudomonas aeruginosa [Zhou 2017]
- 0.0017 mM for 2-(benzenesulfonyl)-4-(1H-tetrazol-1-yl)pyrimidine (pH and temperature not specified in the publication); Pseudomonas aeruginosa [Zhou 2017]
- 0.0017 mM for 2-(hexane-1-sulfonyl)-4-(1H-1,2,3-triazol-1-yl)pyrimidine (pH and temperature not specified in the publication); Pseudomonas aeruginosa [Zhou 2017]
- 0.0018 mM for 2-chloro-1-phenylethan-1-one (pH not specified in the publication, 37°C); Pseudomonas aeruginosa [Prothiwa 2018]
- 0.0019 mM for 1-(2-aminophenyl)-2-chloroethan-1-one (pH not specified in the publication, 37°C); Pseudomonas aeruginosa [Prothiwa 2018]
- 0.002 mM for N-([2-carboxy-5-[4-(2-chloroacetamido)phenyl]thiophen-3-yl]carbamoyl)-L-phenylalanine (pH and temperature not specified in the publication); Pseudomonas aeruginosa [Zhou 2017]
- 0.0021 mM for 2-chloro-N-(3-chloro-2-methylphenyl)acetamide (pH not specified in the publication, 37°C); Pseudomonas aeruginosa [Prothiwa 2018]
- 0.0022 mM for 1-(7-amino-2,3-dihydro-1,4-benzodioxin-6-yl)-2-chloroethan-1-one (pH not specified in the publication, 37°C); Pseudomonas aeruginosa [Prothiwa 2018]
- 0.0025 mM for 2-chloro-1-(1H-indol-7-yl)ethan-1-one (pH not specified in the publication, 37°C); Pseudomonas aeruginosa [Prothiwa 2018]
- 0.0032 mM for (2-nitrophenyl)(phenyl)methanol (pH and temperature not specified in the publication); Pseudomonas aeruginosa [Zhou 2017]
- 0.0032 mM for (2-nitrophenyl)(phenyl)methanol (pH not specified in the publication, temperature not specified in the publication); Pseudomonas aeruginosa [Storz 2012]
- 0.0032 mM for 2-(methanesulfonyl)-4-phenoxy-6-(1H-1,2,3-triazol-1-yl)pyrimidine (pH and temperature not specified in the publication); Pseudomonas aeruginosa [Zhou 2017]
- 0.0038 mM for N-[(2-carboxy-5-phenylthiophen-3-yl)carbamoyl]-L-phenylalanine (pH and temperature not specified in the publication); Pseudomonas aeruginosa [Zhou 2017]
- 0.0043 mM for N-[4-hydroxy-4-(2-nitrophenyl)butyl]acetamide (pH not specified in the publication, temperature not specified in the publication); Pseudomonas aeruginosa [Storz 2012]
- 0.0059 mM for benzyl 3-(3,4-dihydroxyphenyl)propanoate (pH and temperature not specified in the publication); Pseudomonas aeruginosa [Zhou 2017]
- 0.006 mM for 3-[[benzyl(ethyl)carbamoyl]amino]-5-(4-methoxyphenyl)thiophene-2-carboxylic acid (pH and temperature not specified in the publication); Pseudomonas aeruginosa [Zhou 2017]
- 0.0062 mM for 2-[([1,1'-biphenyl]-4-carbonyl)amino]-3-chlorobenzoic acid (pH and temperature not specified in the publication); Pseudomonas aeruginosa [Zhou 2017]
- 0.0062 mM for 2-[(biphenyl-4-ylcarbonyl)amino]-3-chlorobenzoic acid (pH not specified in the publication, temperature not specified in the publication); Pseudomonas aeruginosa [Hinsberger 2014]
- 0.007 mM for 3-(3-carboxypropanamido)-5-(4-methoxyphenyl)thiophene-2-carboxylic acid (pH and temperature not specified in the publication); Pseudomonas aeruginosa [Zhou 2017]
- 0.0075 mM for N-[[2-carboxy-5-(4-methoxy-2-methylphenyl)thiophen-3-yl]carbamoyl]-L-phenylalanine (pH and temperature not specified in the publication); Pseudomonas aeruginosa [Zhou 2017]
- 0.0079 mM for (2R)-2,4-dihydroxy-N-(3-[[4-hydroxy-4-(2-nitrophenyl)butyl]amino]-3-oxopropyl)-3,3-dimethylbutanamide (pH and temperature not specified in the publication); Pseudomonas aeruginosa [Zhou 2017]
- 0.0079 mM for methyl 4-(3,4-dihydroxyphenyl)butanoate (pH and temperature not specified in the publication); Pseudomonas aeruginosa [Zhou 2017]
- 0.0086 mM for propan-2-yl 3-(3,4-dihydroxyphenyl)propanoate (pH and temperature not specified in the publication); Pseudomonas aeruginosa [Zhou 2017]
- 0.0129 mM for (E)-1-(2-chloroquinolin-3-yl)-N-[3-fluoro-4-(morpholin-4-yl)phenyl]methanimine (pH and temperature not specified in the publication); Pseudomonas aeruginosa [Zhou 2017]
- 0.0138 mM for N-[[2-carboxy-5-(4-methoxyphenyl)thiophen-3-yl]carbamoyl]-4-chloro-L-phenylalanine (pH and temperature not specified in the publication); Pseudomonas aeruginosa [Zhou 2017]
- 0.0156 mM for (E)-1-(2-chloro-8-methylquinolin-3-yl)-N-[3-fluoro-4-(morpholin-4-yl)phenyl]methanimine (pH and temperature not specified in the publication); Pseudomonas aeruginosa [Zhou 2017]
- 0.0159 mM for N-([(5R)-3-[3-fluoro-4-(morpholin-4-yl)phenyl]-2-oxo-1,3-oxazolidin-5-yl]methyl)acetamide (pH and temperature not specified in the publication); Pseudomonas aeruginosa [Zhou 2017]
- 0.0216 mM for N-[[2-carboxy-5-(4-hydroxyphenyl)thiophen-3-yl]carbamoyl]-L-phenylalanine (pH and temperature not specified in the publication); Pseudomonas aeruginosa [Zhou 2017]
- 0.0237 mM for 3-([[(1S)-1-carboxy-2-phenylethyl]carbamoyl]amino)-7-methoxy-4,5-dihydronaphtho[1,2-b]thiophene-2-carboxylic acid (pH and temperature not specified in the publication); Pseudomonas aeruginosa [Zhou 2017]
- 0.027 mM for 3-(3,4-dihydroxyphenyl)propanoic acid (pH and temperature not specified in the publication); Pseudomonas aeruginosa [Zhou 2017]
- 0.029 mM for N-[[2-carboxy-5-(4-methoxyphenyl)thiophen-3-yl]carbamoyl]-L-tyrosine (pH and temperature not specified in the publication); Pseudomonas aeruginosa [Zhou 2017]
- 0.051 mM for methyl (2E)-3-(3,4-dihydroxyphenyl)prop-2-enoate (pH and temperature not specified in the publication); Pseudomonas aeruginosa [Zhou 2017]
- 0.155 mM for 2-chloro-N-(4-methylphenyl)acetamide (pH not specified in the publication, 37°C); Pseudomonas aeruginosa [Prothiwa 2018]

kcat:
- 0.3 s-1 for anthraniloyl-CoA (pH 7.5, 37°C); Pseudomonas aeruginosa [Bera 2009]

Function:
- metabolism (PqsD is an enzyme essential for the Pseudomonas aeruginosa quorum-sensing apparatus, which catalyzes the final and key step in the biosynthesis of 4-hydroxy-2-heptylquinolone, which is a signal molecule of the Pseudomonas aeruginosa quorum-sensing system); Pseudomonas aeruginosa [Zhou 2017]
- physiological function (4-hydroxy-2-alkylquinolines biosynthesis requires the PqsABCD enzymes and proceeds by a two-step pathway: First, PqsD mediates the synthesis of 2-aminobenzoylacetate from anthraniloyl-CoA and malonyl-CoA, then the decarboxylating coupling of 2-aminobenzoylacetate to an octanoate group linked to PqsC produces 4-hydroxy-2-heptylquinoline, the direct precursor of Pseudomonas quinolone signal. PqsB is tightly associated with PqsC and required for the second step); Pseudomonas aeruginosa [Dulcey 2013]
- physiological function (in addition to PqsABCD, PqsE has a role in 2-heptyl-4(1H)-quinolone synthesis. PqsE acts as thioesterase, hydrolyzing the biosynthetic intermediate 2-aminobenzoylacetyl-coenzyme A formed by PsqD to form 2-aminobenzoylacetate, the precursor of 2-heptyl-4(1H)-quinolone and 2-aminoacetophenone); Pseudomonas aeruginosa [Drees 2015]

Variants:
- development of a competitive in situ labeling strategy using an electrophilic activity-based probe and target protein expressing Escherichia coli cells; Pseudomonas aeruginosa [Prothiwa 2018]
- C112A (inactive); Pseudomonas aeruginosa [Hutter 2014]
- C112A (mutant is inactive although it still reversibly binds anthraniloyl-CoA); Pseudomonas aeruginosa [Bera 2009]
- C112S (decrease in activity); Pseudomonas aeruginosa [Hutter 2014]
- H257F (inactive); Pseudomonas aeruginosa [Hutter 2014]
- N287A (inactive); Pseudomonas aeruginosa [Hutter 2014]

Subunits:
- dimer (2 * 36379, calculated); Pseudomonas aeruginosa [Bera 2009]

Molecular weight:
- 72800 Da (gel filtration); Pseudomonas aeruginosa [Bera 2009]

Temperature optimum:
- 37 °C (assay at); Pseudomonas aeruginosa [Prothiwa 2018]

Crystal structure:
- crystal structures of the enzyme including the PqsD-anthranilate covalent intermediate and the inactive Cys112Ala active site mutant in complex with anthranilate. The crystallographic asymmetric unit contains a PqsD dimer. The PqsD monomer is composed of two nearly identical about 170 residue alphabetalaphabeta domains. Anthranilate-liganded residue Cys112 is positioned deep in the protein interior at the bottom of a 15 A long channel while a second anthraniloyl-CoA molecule is waiting in the cleft leading to the protein surface. Cys112, His257, and Asn287 form the FabH-like catalytic triad of PqsD; Pseudomonas aeruginosa [Bera 2009]
- molecular dynamics simulations reveal a nucleophilic attack of the deprotonated sulfur of residue Cys112 at the carbonyl carbon of anthraniloyl-coenzyme A and a switch in the protonation pattern of His257 whereby Ndelta is protonated and the proton of Nepsilon? is shifted to the sulfur of CoA during the reaction; Pseudomonas aeruginosa [Hutter 2014]

Cloning:
- expression in Escherichia coli; Pseudomonas aeruginosa [Bera 2009]

Application:
- drug development (antivirulence concepts through the inhibition of PqsD in the treatment of bacterial infections); Pseudomonas aeruginosa [Zhou 2017]

Names used:
- 2-heptyl-4(1H)-quinolone synthase (UniProt); Pseudomonas aeruginosa [Prothiwa 2018]
- PqsD; Pseudomonas aeruginosa [Bera 2009, Zhou 2017, Prothiwa 2018]

References:
[Bera 2009] Bera, A.K.; Atanasova, V.; Robinson, H.; Eisenstein, E.; Coleman, J.P.; Pesci, E.C.; Parsons, J.F. Structure of PqsD, a Pseudomonas quinolone signal biosynthetic enzyme, in complex with anthranilate (2009), Biochemistry, 48, 8644-8655.
[Storz 2012] Storz, M.P.; Maurer, C.K.; Zimmer, C.; Wagner, N.; Brengel, C.; de Jong, J.C.; Lucas, S.; Müsken, M.; Häussler, S.; Steinbach, A.; Hartmann, R.W. Validation of PqsD as an anti-biofilm target in Pseudomonas aeruginosa by development of small-molecule inhibitors (2012), J. Am. Chem. Soc., 134, 16143-16146.
[Dulcey 2013] Dulcey, C.E.; Dekimpe, V.; Fauvelle, D.A.; Milot, S.; Groleau, M.C.; Doucet, N.; Rahme, L.G.; Lepine, F.; Deziel, E. The end of an old hypothesis: the Pseudomonas signaling molecules 4-hydroxy-2-alkylquinolines derive from fatty acids, not 3-ketofatty acids (2013), Chem. Biol., 20, 1481-1491.
[Hinsberger 2014] Hinsberger, S.; de Jong, J.C.; Groh, M.; Haupenthal, J.; Hartmann, R.W. Benzamidobenzoic acids as potent PqsD inhibitors for the treatment of Pseudomonas aeruginosa infections (2014), Eur. J. Med. Chem., 76, 343-351.
[Hutter 2014] Hutter, M.C.; Brengel, C.; Negri, M.; Henn, C.; Zimmer, C.; Hartmann, R.W.; Empting, M.; Steinbach, A. Mechanistic details for anthraniloyl transfer in PqsD: the initial step in HHQ biosynthesis (2014), J. Mol. Model., 20, 2255.
[Drees 2015] Drees, S.L.; Fetzner, S. PqsE of Pseudomonas aeruginosa acts as pathway-specific thioesterase in the biosynthesis of alkylquinolone signaling molecules (2015), Chem. Biol., 22, 611-618.
[Zhou 2017] Zhou, Z.; Ma, S. Recent advances in the discovery of PqsD inhibitors as antimicrobial agents (2017), ChemMedChem, 12, 420-425 .
[Prothiwa 2018] Prothiwa, M.; Englmaier, F.; Boettcher, T. Competitive live-cell profiling strategy for discovering inhibitors of the quinolone biosynthesis of Pseudomonas aeruginosa (2018), J. Am. Chem. Soc., 140, 14019-14023 .